Adenylyl Imidodiphosphate
Homo sapiens, Comparative Toxicogenomics Database, MeSH D000266

Adenylyl Imidodiphosphate affects the activity of protein:
- CFTR (PMID 15657297)

Adenylyl Imidodiphosphate binds to protein:
- CSNK2A1 (PMID 34344863)

Interactions in context:
- Adenylyl Imidodiphosphate inhibits the reaction [Prostaglandin D2 binds to PTGDR protein] (PMID 9579725)
